# ITGB4 (integrin subunit beta 4)

Organism: Homo sapiens
Source: PhosphoSitePlus regulatory sites

Modified sites with a known effect (16):
- S1325 phosphorylation: TQPKRPMsIPIIPDI | function: molecular association, regulation | protein binding: Plectin-1 (induced) | PMID 15817481
- S1356 phosphorylation: YSDDVLRsPSGSQRP | function: molecular association, regulation | process: cell motility, altered; cytoskeletal reorganization | protein binding: Plectin-1 (disrupted) | PMID 17615294; 20870721
- S1360 phosphorylation: VLRSPSGsQRPSVSD | function: molecular association, regulation | protein binding: Plectin-1 (disrupted) | PMID 17615294
- S1364 phosphorylation: PSGSQRPsVSDDTGC | function: molecular association, regulation | process: cell motility, altered; cytoskeletal reorganization | protein binding: Plectin-1 (disrupted) | PMID 17615294; 20870721
- Y1422 phosphorylation: SSTLTRDyNSLTRSE | function: molecular association, regulation | process: cell adhesion, altered | protein binding: PLCG1 (induced); SHC1 (induced) | PMID 11044453; 33883672
- S1424 phosphorylation: TLTRDYNsLTRSEHS | function: intracellular localization | process: carcinogenesis, induced | note: decreased phosphorylation of this site and cells invasion of CD151-depleted A431 cells | PMID 22824799
- Y1440 phosphorylation: STTLPRDySTLTSVS | function: activity, induced; molecular association, regulation | process: cell motility, altered; cell adhesion, altered | protein binding: PLCG1 (induced); SHC1 (induced) | note: promote SFK (Fyn) activation and tumor cell invasion | PMID 11044453; 20855525; 33883672
- Y1492 phosphorylation: SSTLTRDyNSLTRSE | function: molecular association, regulation | protein binding: Syk (induced) | PMID 25531330
- Y1494 phosphorylation: LQGYSVEyQLLNGGE | domain fn3 | function: activity, induced; molecular association, regulation; intracellular localization | process: cell motility, altered; autophagy, inhibited | protein binding: ANXA7 (induced); SHP-2 (induced) | PMID 20855525; 24007983; 26918348
- S1494 phosphorylation: TLTRDYNsLTRSEHS | function: intracellular localization | note: inhibits incorporation of ITGB4 into hemidesmosomes and promotes its disassembly | PMID 19005215
- Y1510 phosphorylation: STTLPRDySTLTSVS | function: molecular association, regulation; phosphorylation | process: carcinogenesis, induced; cell motility, induced; signaling pathway regulation | protein binding: Syk (induced) | note: induces expression of ITGB4 and ERK1/2, induces phosphorylation of MEK1 and ERK1/2, MEK1-ERK1/2 signaling pathway | PMID 25531330; 31242404
- Y1526 phosphorylation: DLLPNHSyVFRVRAQ | domain fn3 | function: molecular association, regulation | process: cell adhesion, altered | protein binding: SHC1 (induced) | PMID 11044453
- Y1564 phosphorylation: LQGYSVEyQLLNGGE | domain fn3 | function: intracellular localization | process: apoptosis, induced; transcription, induced | note: Induce mRNA and protein levels of IL-8, PTGS2, KITLG and ATF3 | PMID 23677256
- Y1642 phosphorylation: GLSENVPyKFKVQAR | domain fn3 | function: molecular association, regulation | process: cell adhesion, altered | protein binding: SHC1 (induced) | PMID 11044453
- T1727 phosphorylation: GSLTRHVtQEFVSRT | function: molecular association, regulation; protein conformation | protein binding: Plectin-1 (disrupted); ITGB4 iso2 (induced) | note: regulates HD assembly | PMID 22357621
- T1736 phosphorylation: EFVSRTLtTSGTLST | function: molecular association, regulation; intracellular localization; protein conformation | protein binding: Plectin-1 (disrupted); ITGB4 iso2 (induced) | note: regulates HD assembly | PMID 22357621

Protein type: Cell adhesion; Membrane protein, integral; Motility/polarity/chemotaxis; Receptor, misc.
UniProt: P16144-2
